POLR1B (polymerase (RNA) I polypeptide B, 128kDa)
Signalling relations curated in SPIKE. Organism: Homo sapiens.

Member of: RNA Polymerase I (complex); RNA Polymerase I Holoenzyme (Human) (complex)
Upstream: MYC activates (+) POLR1B by transcription regulation. MYC putative target genes [Zeller 2006, PMID 17093053]
Interacts with: POLR1A (Y2H) [PMID 17145710]; GRB2 [PMID 17474147]; NFKBIB (Y2H) [PMID 14743216, 17145710]; SMARCA5 (Y2H) [PMID 17145710]; POLR1H (IP) [PMID 16713569]; MYO1C (Y2H) [PMID 17145710]; BAZ1B (Y2H) [PMID 17145710]; POLR1E (Y2H) [PMID 17145710]; NCK1 [PMID 17474147]; PIK3R1 [PMID 17474147]